Signalling family: PLAU signalling
Organism: Mus musculus
Source: CellChatDB v2

Ligand -> receptor pairs (+ joins subunits):
1. Plau -> Plaur (secreted signaling)

Ligand-side genes: Plau (Urokinase-type plasminogen activator)
Receptor genes: Plaur (Urokinase plasminogen activator surface receptor)